Regulon: Cg1143 regulon
Organism: Corynebacterium aurimucosum ATCC 700975
Source: RegPrecise 3
Regulator type: Transcription factor
Size: 6 genes in 2 operons
Method: comparative genomics reconstruction; positions are relative to the first gene's start codon
Regulator family: GntR/Others
Regulator locus tag: cauri_0589
Regulog: Cg1143 - Corynebacteriaceae

Regulated operons:
Operon COG1914-COG4336
  Site: AGATTGTTCAACAACCC at -69 (score 5.9)
  COG1914 (cauri_0587): Mn2+ and Fe2+ transporters of the NRAMP family
  COG4336 (cauri_0588): hypothetical protein possibly connected to lactam utilization and allophanate hydrolase
Operon COG1540-alhAB-alhC-Cg1143
  Site: AGATTGTTCAACAATTC at -46 (score 6)
  COG1540 (cauri_0592): Uncharacterized proteins, homologs of lactam utilization protein B
  alhAB (cauri_0591): Putative allophanate hydrolase 2, subunits 1 and 2 fusion (EC 3.5.1.54)
  alhC (cauri_0590): Urea carboxylase (EC 6.3.4.6)
  Cg1143 (cauri_0589): Transcriptional regulator, GntR family
